# NHERF1-PRKCZ complex

Organism: Homo sapiens
Source: CORUM
Cell line: CHO cells, transfected
Purification: coimmunoprecipitation
Reference: PMID 24196963

Inflammatory stimuli promote the formation of an EBP50-PKC-Zeta complex at the cell membrane that induces NF-kappaB signaling.

Subunits (2):
- NHERF1 (NHERF family PDZ scaffold protein 1): Na(+)/H(+) exchange regulatory cofactor NHE-RF1
- PRKCZ (protein kinase C zeta): Protein kinase C zeta type

Synonyms: EBP50-PKC Zeta complex; SLC9A3R1-PRKCZ complex
Functions: canonical NF-kappaB signal transduction
